Nitric oxide reduction in Escherichia coli O6:H1 (strain CFT073 / ATCC 700928 / UPEC)

Class: Nitrogen metabolism

Member: Anaerobic nitric oxide reductase transcription regulator NorR, gene norR (c3263), UniProt Q8FEN6
  Function: Required for the expression of anaerobic nitric oxide (NO) reductase, acts as a transcriptional activator for at least the norVW operon. Activation also requires sigma-54.
  Evidence for the pathway: by sequence model
Member: Anaerobic nitric oxide reductase flavorubredoxin, gene norV (c3265/c3266), UniProt P59404
  Cofactors: Fe cation, FMN
  Location: Cytoplasm
  Function: Anaerobic nitric oxide reductase; uses NADH to detoxify nitric oxide (NO), protecting several 4Fe-4S NO-sensitive enzymes. Has at least 2 reductase partners, only one of which (NorW, flavorubredoxin reductase) has been identified. NO probably binds to the di-iron center; electrons enter from the NorW at rubredoxin and are transferred sequentially to the FMN center and the di-iron center. Also able to function as an aerobic oxygen reductase.
  Evidence for the pathway: by sequence model
Member: Nitric oxide reductase FlRd-NAD(+) reductase, gene norW (c3267), UniProt Q8FEN4, EC 1.18.1.-
  2 reduced [nitric oxide reductase rubredoxin domain] + NAD(+) + H(+) = 2 oxidized [nitric oxide reductase rubredoxin domain] + NADH [RHEA:42960]
  Cofactors: FAD
  Location: Cytoplasm
  Function: One of at least two accessory proteins for anaerobic nitric oxide (NO) reductase. Reduces the rubredoxin moiety of NO reductase.
  Evidence for the pathway: by sequence model
